Plerixafor Drug Metabolism Action Pathway (PW145810)

Organism: Homo sapiens
Category: Drug Action

Compounds and other labels in the diagram
Plerixafor